Pathway figure: Diagrammatic presentation of the mechanism of action of Curcumin on Hedgehog signaling pathway in MG-63 cell line
Paper: Curcumin and Methotrexate: A Promising Combination for Osteosarcoma Treatment via Hedgehog Pathway Inhibition. Giulia Giliberti, et al. Int J Mol Sci. 2024 Oct;25(20). PMC11509055, F5

Caption: Diagrammatic presentation of the mechanism of action of Curcumin on Hedgehog signaling pathway in MG-63 cell line. CUR counteracts OS progression, inhibiting cell proliferation, tumorigenesis, and invasion and promoting apoptosis by modulating the component of Hh pathway
